Therapeutic mTOR blockade in systemic autoimmunity: Implications for antiviral immunity and extension of lifespan
Therapeutic mTOR blockade in systemic autoimmunity: Implications for antiviral immunity and extension of lifespan. Christian Geier, et al. Autoimmun Rev. 2021 Dec;20(12):102984-102984. PMC8550885, F3

A possible model how the mTOR pathway can integrate signals to achieve adequate lineage specification during immune responses. 1) Concomitantly with antigen uptake and processing, the mTOR pathway integrates cues received by pattern recognition receptors, such as DNA, RNA and monosodium urate to contextualize the antigenic signal. 2) The antigenic signal, along with co-stimulatory and inhibitory signals, is transduced and integrated via relative activity of mTORC1 and 2.3) Effector T cells, resulting from clonal expansion of adequate T cell lineages are guided by mTORC1 and 2 activation, execute the appropriate immune response to neutralize the pathogen or malignant cell.(Many additional important immune cell populations, not depicted here, participate in immune responses) AG: antigen, TCR: T cell receptor, MSU: monosodium urate.

Text mining of the figure suggests these Homo sapiens genes: TLR4, APC, TLR8, TLR7, TLR9, MTOR, CD80, CD86, CD28
Text mining of the figure suggests these Mus musculus genes: ag, Msu, Tlr4, Apc, Tlr8, Tlr7, Tlr9, Mtor, Cd80, Cd86, Cd28
